Establishment of Sister Chromatid Cohesion

Organism: Homo sapiens
Source: Reactome R-HSA-2468052; GO: sister chromatid cohesion (GO:0007062)

The cohesin complex loads onto chromatin in telophase, but its association with chromatin remains transient, dynamic until the S-phase of the cell cycle, presumably because the cohesin-bound NIPBL:MAU2 (SCC2:SCC4) complex promotes chromatin loading, while cohesin-bound WAPAL promotes dissociation from chromatin. Stable binding of cohesin complexes to chromatin, measured by a mean residence time on chromatin, is triggered by DNA replication in S-phase (Gerlich et al. 2006), consistent with establishment of sister chromatid cohesion.
In S-phase, acetyltransferases ESCO1 and ESCO2 acetylate the SMC3 cohesin subunit (Hou and Zou 2005, Zhang et al. 2008, Nishiyama et al. 2010, Whelan et al. 2012). The acetylation of SMC3, in addition to DNA replication and the presence of PDS5 on cohesin, facilitates the recruitment of CDCA5 (Sororin) to cohesin complexes, an essential step in the establishment of sister chromatid cohesion in mammalian cells (Rankin et al. 2005, Nishiyama et al. 2010). CDCA5 (Sororin) displaces WAPAL from PDS5, thus preventing WAPAL to interfere with the establishment of sister chromatid cohesion (Nishiyama et al. 2010). The establishment and temporal regulation of sister chromatid cohesion is necessary for equal segregation of replicated chromosomes to daughter cells.
References, PMID: 15837422, 21111234, 15958495, 16890534, 18614053, 22101327

Parent pathway: S Phase

Steps in order:

Step 1: Acetylation of SMC3 subunit of centromeric chromatin associated cohesin by ESCO1 or ESCO2
Equation: 2 Ac-CoA + Cohesin:PDS5:WAPAL:Centromere -> 2 CoA + Ac-Cohesin:PDS5:WAPAL:Centromere
Compartment: nucleoplasm
Enzyme or catalyst: ESCO, N-acetyltransferase activity (EC 2.3.1.5)
Acetyltransferases ESCO1 and ESCO2 are homologs of the S. cerevisiae acetyltransferase Eco1, essential for viability in yeast. ESCO1 and ESCO2 share sequence homology in the C-terminal region, consisting of a H2C2 zinc finger motif and an acetyltransferase domain (Hou and Zou 2005). Both ESCO1 and ESCO2 acetylate the cohesin subunit SMC3 on two lysine residues, K105 and K106 (Zhang et al. 2008), an important step in the establishment of sister-chromatid cohesion during the S-phase of the cell cycle. Divergent N-termini of ESCO1 and ESCO2, necessary for chromatin binding, suggest that ESCO1 and ESCO2 may perform distinct functions in sister chromatid cohesion (Hou and Zou 2005). Several studies suggest that ESCO2 may be predominantly involved in acetylation of the SMC3 subunit of centromeric cohesin. A conditional targeting of Esco2 locus in mice leads to pre-implantational loss of homozygous Esco2 -/- embryos at the eight-cell stage. Prometaphase chromosomes isolated from two-cell stage Esco2 knockout embryos show marked cohesion defect at centromeres (Whelan et al. 2012). ESCO2 protein appears in the S-phase (Hou and Zou 2005, Whelan et al. 2012) and in mouse embryonic fibroblasts Esco2 predominantly localizes to pericentric heterochromatin (Whelan et al. 2012). Mutations in the ESCO2 gene (Vega et al. 2005) that impair ESCO2 acetyltransferase activity (Gordillo et al. 2008) are the cause of the Roberts syndrome, an autosomal recessive disorder characterized by craniofacial and limb abnormalities, and intellectual disability. Metaphase chromosomes of Roberts syndrome patients exhibit loss of cohesion at heterochromatic regions of centromeres and the Y chromosome, with a characteristic 'railroad track appearance' (Van den Berg and Francke 1993, Vega et al. 2005).
Where:
  Ac-CoA = acetyl-CoA(4-)
  Cohesin:PDS5:WAPAL:Centromere = complex of Sister Centromere, Cohesin:PDS5:WAPAL
  Cohesin:PDS5:WAPAL = complex of PDS5, Cohesin Complex, FOE (WAPL)
  PDS5 = any of PDS5A, PDS5B
  Cohesin Complex = complex of SMC1A, SMC3, STAG1, STAG2, RAD21
  CoA = coenzyme A(4-)
  Ac-Cohesin:PDS5:WAPAL:Centromere = complex of Ac-Cohesin:PDS5:WAPAL, Sister Centromere
  Ac-Cohesin:PDS5:WAPAL = complex of PDS5, FOE (WAPL), Ac-Cohesin Complex
  Ac-Cohesin Complex = complex of SMC1A, STAG1, STAG2, RAD21, Ac-SMC3
  Ac-SMC3: with N6-acetyl-L-lysine at 105, N6-acetyl-L-lysine at 106
  ESCO = any of ESCO1, ESCO2
References, PMID: 8291532, 21111234, 15958495, 18614053, 15821733, 22101327, 18411254
Leads to: step 2

Step 2: CDCA5 (Sororin) enables cohesion of sister centromeres
Equation: Sister Centromere [chromosome] + CDCA5 [nucleoplasm] + Ac-Cohesin:PDS5:WAPAL:Centromere [nucleoplasm] -> Sister Centromeres:Ac-Cohesin:PDS5:CDCA5:WAPAL [chromosome, centromeric region]
CDCA5 (Sororin) is essential for the establishment of sister chromatid cohesion at centromeres. Experiments in which a recombinant tagged mouse CDCA5 was expressed in human HeLa cell line showed that CDCA5 starts to accumulate on chromatin in S-phase and dissociates from centromeres in anaphase (Nishiyama et al. 2010).
Where:
  Sister Centromeres:Ac-Cohesin:PDS5:CDCA5:WAPAL = complex of Sister Centromere, Centromere:Ac-Cohesin:PDS5:CDCA5:WAPAL
  Centromere:Ac-Cohesin:PDS5:CDCA5:WAPAL = complex of Sister Centromere, Ac-Cohesin:PDS5:CDCA5:WAPAL
  Ac-Cohesin:PDS5:CDCA5:WAPAL = complex of PDS5, FOE (WAPL), Acetylated Cohesin Complex, CDCA5
  Acetylated Cohesin Complex = complex of SMC1A, STAG2, STAG1, RAD21, Ac-SMC3
References, PMID: 21111234
Leads on, in another pathway, to: Kinetochore assembly (in Resolution of Sister Chromatid Cohesion)

Step 3: Acetylation of SMC3 subunit of chromosomal arm associated cohesin by ESCO1 or ESCO2
Equation: 2 Ac-CoA + Cohesin:PDS5:WAPAL:Chromosomal Arm -> Ac-Cohesin:PDS5:WAPAL:Chromosomal Arm + 2 CoA
Compartment: nucleoplasm
Enzyme or catalyst: ESCO, N-acetyltransferase activity (EC 2.3.1.5)
Acetyltransferases ESCO1 and ESCO2 are homologs of the S. cerevisiae acetyltransferase Eco1, essential for viability in yeast. ESCO1 and ESCO2 share sequence homology in the C-terminal region, consisting of a H2C2 zinc finger motif and an acetyltransferase domain (Hou and Zou 2005). Both ESCO1 and ESCO2 acetylate the cohesin subunit SMC3 on two lysine residues, K105 and K106 (Zhang et al. 2008), an important step in the establishment of sister-chromatid cohesion during the S-phase of the cell cycle. These dual acetylations on SMC3 are deacetylated by HDAC8 after the cohesin removal from chromatin for the dissociation and recycling of cohesin subunits (Deardorff et al. 2012). ESCO1 and ESCO2 differ in their N-termini, which are necessary for chromatin binding, and may perform distinct functions in sister chromatid cohesion (Hou and Zou 2005), as suggested by the study of Esco2 knockout mice (Whelan et al. 2012).
Where:
  Cohesin:PDS5:WAPAL:Chromosomal Arm = complex of Cohesin:PDS5:WAPAL, Sister Chromatid
  Ac-Cohesin:PDS5:WAPAL:Chromosomal Arm = complex of Ac-Cohesin:PDS5:WAPAL, Sister Chromatid
References, PMID: 21111234, 15958495, 18614053, 22885700, 22101327
Follows, from another pathway: Cohesin binding to decondensed chromatin is facilitated by NIPBL:MAU2 (in Cohesin Loading onto Chromatin)
Leads to: step 4

Step 4: CDCA5 (Sororin) enables cohesion of sister chromosomal arms
Equation: Ac-Cohesin:PDS5:WAPAL:Chromosomal Arm [nucleoplasm] + CDCA5 [nucleoplasm] + Sister Chromatid [chromosome] -> Sister Chromosomal Arms:Ac-Cohesin:PDS5:CDCA5:WAPAL [chromosome]
CDCA5 (Sororin) is essential for the establishment of sister chromatid cohesion in mammalian cells (Rankin et al. 2005) in the S-phase of the cell cycle (Nishiyama et al. 2010). Several factors contribute to the recruitment of CDCA5 to chromatin-associated cohesin: DNA replication (i.e. presence of two sister chromatids), association of cohesin complex with PDS5, and acetylation of the SMC3 cohesin subunit by ESCO1/ESCO2 acetyltransferases. Experiments in which a recombinant tagged mouse CDCA5 was expressed in human HeLa cell line showed that CDCA5 starts to accumulate on chromatin in S-phase and dissociates from chromosomal arms in prophase (Nishiyama et al. 2010).
CDCA5 is essential for the establishment of chromosomal cohesion only in the presence of WAPAL, suggesting that the key role of CDCA5 (Sororin) is to antagonize WAPAL. Both CDCA5 and WAPAL contain an FGF (phenylalanine-glycine-phenylalanine) motif that is essential for PDS5 binding and is also essential for CDCA5 function in cohesion establishment. Indeed, CDCA5 is able to displace WAPAL from PDS5:WAPAL heterodimers in vitro. In vivo experiments in Xenopus egg extracts suggest that CDCA5 rearranges the topology of cohesin associated proteins so that WAPAL is no longer able to inhibit sister chromatid cohesion but remains associated with cohesin (Nishiyama et al. 2010).
Where:
  Sister Chromosomal Arms:Ac-Cohesin:PDS5:CDCA5:WAPAL = complex of Ac-Cohesin:PDS5:CDCA5:WAPAL, 2 Sister Chromatid
References, PMID: 15837422, 21111234
Leads on, in another pathway, to: CDK1 phosphorylates CDCA5 (Sororin) at chromosomal arms (in Resolution of Sister Chromatid Cohesion)

Genes (11): CDCA5, ESCO1, ESCO2, PDS5A, PDS5B, RAD21, SMC1A, SMC3, STAG1, STAG2, WAPL